TLC domain containing
Organism: Homo sapiens
Source: HGNC, mainclass

Members (10):
1. CLN8, TLCD1, TLCD2, TLCD3A, TLCD3B, TLCD4, TLCD5, TRAM1, TRAM1L1, TRAM2